Automatic matches of the figure's words to Homo sapiens gene names (unchecked): CISH

Caption: Schematic representation of benzoate degradation pathway. Catechol and protocatechuateare converted in Krebs cycle intermediates, via ortho cleavage pathway; enzymes are represented by identification codes (EC numbers).
Paper: Draft genome sequence of Psychrobacter sp. ENNN9_III, a strain isolated from water in a polluted temperate estuarine system (Ria de Aveiro, Portugal). Jaqueline Conceição Meireles Gomes, et al. Genom Data. 2016 Jun;8:21-24. PMC4832037, F2
Pathway figure: Schematic representation of benzoate degradation pathway
